T-LGL Survival Network 2011 (SBML model, repository sybila/biodivine-boolean-models) (part 1 of 3)

Publication: PMID 22102804

The blood cancer T cell large granular lymphocyte (T-LGL) leukemia is a chronic disease characterized by a clonal proliferation of cytotoxic T cells. As no curative therapy is yet known for this disease, identification of potential therapeutic targets is of immense importance. In this paper, we perform a comprehensive dynamical and structural analysis of a network model of this disease. By employing a network reduction technique, we identify the stationary states (fixed points) of the system, representing normal and diseased (T-LGL) behavior, and analyze their precursor states (basins of attraction) using an asynchronous Boolean dynamic framework. This analysis identifies the T-LGL states of 54 components of the network, out of which 36 (67%) are corroborated by previous experimental evidence and the rest are novel predictions. We further test and validate one of these newly identified states experimentally. Specifically, we verify the prediction that the node SMAD is over-active in leukemic T-LGL by demonstrating the predominant phosphorylation of the SMAD family members Smad2 and Smad3. Our systematic perturbation analysis using dynamical and structural methods leads to the identification of 19 potential therapeutic targets, 68% of which are corroborated by experimental evidence. The novel therapeutic targets provide valuable guidance for wet-bench experiments. In addition, we successfully identify two new candidates for engineering long-lived T cells necessary for the delivery of virus and cancer vaccines. Overall, this study provides a bird's-eye-view of the avenues available for identification of therapeutic targets for similar diseases through perturbation of the underlying signal transduction network.

Compartments: extracellular; cytosol

Species
- TAX: symbol S_3; in extracellular; fixed. External activator in the 2008 T-LGL Survival Signaling Network
- IL15: symbol S_15; in extracellular; fixed. External activator in the 2008 T-LGL Survival Signaling Network
- Stimuli: symbol S_37; in extracellular; fixed. External activator in the 2008 T-LGL Survival Signaling Network
- CD45: symbol S_42; in extracellular; fixed. Protein Tyrosine Phosphatase, receptor type, C UniProt ID: P08575
- PDGF: symbol S_50; in extracellular; fixed. External activator in the 2008 T-LGL Survival Signaling Network
- Stimuli2: symbol S_53; in extracellular; fixed. External activator in the 2008 T-LGL Survival Signaling Network
- MEK: symbol S_1; in cytosol; initial 0; levels 0-1. mitogen-activated protein kinase kinase 1 MAP2K5: UniProt Accession ID: Q13163 MAP2K6: UniProt Accession ID: P52564 MAP2K3: UniProt Accession ID: P467
- IL2RA: symbol S_2; in cytosol; initial 0; levels 0-1. Formation of the interleukin 2 high affinity receptor complex with the interleukin 2 receptor: alpha, beta, gamma
- GPCR: symbol S_4; in cytosol; initial 0; levels 0-1. G protein coupled receptors (mouse) UniProt AccessionID: P35413
- NFAT: symbol S_5; in cytosol; initial 0; levels 0-1. nuclear factor of activated T-cells, cytoplasmic, calcineurin-dependent (NFAT homolog)
- IFNG: symbol S_6; in cytosol; initial 0; levels 0-1. Interferon, gamma [Homo sapiens(human)] UniProt Accession ID: P01579 Gene
- S1P: symbol S_7; in cytosol; initial 0; levels 0-1. Sphingosine-1-phosphate PubChem ID: 5283560
- CTLA4: symbol S_8; in cytosol; initial 0; levels 0-1. cytotoxic T-lymphocyte-associated protein 4 UniProt AccessionID: P16410 Gene Name: CTLA4
- Proliferation: symbol S_9; in cytosol; initial 0; levels 0-1. Cell Event [1]
- GZMB: symbol S_10; in cytosol; initial 0; levels 0-1. Granzyme B (granzyme 2, cytotoxic T-lymphocyte-associated serine esterase 1) [Homo sapiens (human)]
- Ceramide: symbol S_11; in cytosol; initial 0; levels 0-1. Ceramide, a small molecule for more info: http://www.ncbi.nlm.nih.gov/mesh/68002518
- P2: symbol S_12; in cytosol; initial 0; levels 0-1. T cell activation signal stimulation
- STAT3: symbol S_13; in cytosol; initial 0; levels 0-1. signal transducer and activator of transcription 3 (acute-phase response factor) (STAT3) UniProt Accession ID: P40763 Gene Name: STAT3 Gene ID: 6774 signal tra
- MCL1: symbol S_14; in cytosol; initial 0; levels 0-1. myeloid cell leukemia sequence 1 (BCL2-related) UniProt AccessionID: Q07820 For more info:
- IL2RBT: symbol S_16; in cytosol; initial 0; levels 0-1. transcript of interleukin 2 receptor, beta; presence of the interleukin 2 low affinity receptor complex; also response to interleukin 15
- TPL2: symbol S_17; in cytosol; initial 0; levels 0-1. Mitogen-activated protein kinase kinase kinase 8 [Homo sapiens (human)] UniProt Accession ID: P41279
- FasL: symbol S_18; in cytosol; initial 0; levels 0-1. Fas ligand (TNF superfamily, member 6) UniProt Accession ID: P48023
- RAS: symbol S_19; in cytosol; initial 0; levels 0-1. Raspberry Ras-like protein 2 (RAS) UniProt ID: P04388 Gene Name: ras
- Caspase: symbol S_20; in cytosol; initial 0; levels 0-1. Caspase3, Apoptosis cysteine related peptidase UniProt Accession ID: P42574
- SMAD: symbol S_21; in cytosol; initial 0; levels 0-1. small mothers against decapentaplegic 2 UniProt AccessionID: Q15796
- NFKB: symbol S_22; in cytosol; initial 0; levels 0-1. nuclear factor of kappa light polypeptide gene enhancer in B-cells 1 & RELA
- TRADD: symbol S_23; in cytosol; initial 0; levels 0-1. TNFRSF1A-associated via death domain [Homo sapiens (human)]
- PI3K: symbol S_24; in cytosol; initial 0; levels 0-1. PIK3CA = phosphoinositide-3-kinase, catalytic, alpha polypeptide UniProt ID: P42336
- SOCS: symbol S_25; in cytosol; initial 0; levels 0-1. Cytokine inducible SH2-containing protein [Homo sapiens (human)]
- Fas: symbol S_26; in cytosol; initial 0; levels 0-1. Fas (TNF receptor superfamily, member 6) Uniprot ID: P25445
- TNF: symbol S_27; in cytosol; initial 0; levels 0-1. tumor necrosis factor (TNF superfamily, member 2) UniProt Accession ID: P01375
- TCR: symbol S_28; in cytosol; initial 0; levels 0-1. Zeta-chain (TCR) associated protein kinase 70kDa [Homo sapiens(human)]
- SPHK1: symbol S_29; in cytosol; initial 0; levels 0-1. sphingosine kinase 1 UniProt AccessionID: Q9NYA1 Fore more info: http://www.ncbi.nlm.nih.gov/mesh/67022648
- LCK: symbol S_30; in cytosol; initial 0; levels 0-1. lymphocyte specific Src-family protein tyrosine kinase p56lck UniProt ID: P06239 Gene Name: LCK
- BID: symbol S_31; in cytosol; initial 0; levels 0-1. BH3 interacting domain death agonist [Homo sapiens (human)] UniProt Accession ID: P55957
- DISC: symbol S_32; in cytosol; initial 0; levels 0-1. Death inducing signaling complex UniProt AcessionID: O14763 For more info: http://www.ncbi.nlm.nih.gov/mesh/?term=death+inducing+signaling+complex
- GAP: symbol S_33; in cytosol; initial 0; levels 0-1. GTPase-activating protein 1 (GAP1) [fruit fly] UniProt ID: P48423 Gene Name: gap1